Reaction: Periplasmic O antigen group O:59 repeat unit on undecaprenyl diphosphate carrier + 2 UDP + dTDP = UDP-N-acetyl-alpha-D-glucosamine + UDP-alpha-D-galactose + dTDP-beta-L-rhamnose + Undecaprenyl diphospho N-acetyl-glucosamine
Not balanced or not checked.
Compounds:
- Periplasmic O antigen group O:59 repeat unit on undecaprenyl diphosphate carrier (MNXM1094379; biggM:udcdpglcnac_a1_3_rmn_a1_4_glcnac_b1_3_gal)
- UDP (MNXM1102128; chebi:58223), C9H11N2O12P2, charge -3, SMILES O=C1C=CN([C@@H]2O[C@H](COP(=O)([O-])OP(=O)([O-])[O-])[C@@H](O)[C@H]2O)C(=O)N1
- dTDP (MNXM152; chebi:58369), C10H13N2O11P2, charge -3, SMILES CC1=CN([C@H]2C[C@H](O)[C@@H](COP(=O)([O-])OP(=O)([O-])[O-])O2)C(=O)NC1=O
- UDP-N-acetyl-alpha-D-glucosamine (MNXM1104529; chebi:57705), C17H25N3O17P2, charge -2, SMILES CC(=O)N[C@H]1[C@@H](OP(=O)([O-])OP(=O)([O-])OC[C@H]2O[C@@H](N3C=CC(=O)NC3=O)[C@H](O)[C@@H]2O)O[C@H](CO)[C@@H](O)[C@@H]1O
- UDP-alpha-D-galactose (MNXM1104754; chebi:66914), C15H22N2O17P2, charge -2, SMILES O=C1C=CN([C@@H]2O[C@H](COP(=O)([O-])OP(=O)([O-])O[C@H]3O[C@H](CO)[C@H](O)[C@H](O)[C@H]3O)[C@@H](O)[C@H]2O)C(=O)N1
- dTDP-beta-L-rhamnose (MNXM1106112; chebi:57510), C16H24N2O15P2, charge -2, SMILES CC1=CN([C@H]2C[C@H](O)[C@@H](COP(=O)([O-])OP(=O)([O-])O[C@H]3O[C@@H](C)[C@H](O)[C@@H](O)[C@H]3O)O2)C(=O)NC1=O
- Undecaprenyl diphospho N-acetyl-glucosamine (MNXM1363753; biggM:unaga), C63H103NO12P2, charge -2, SMILES CC(=O)NC1C(OP(=O)([O-])OP(=O)([O-])OCC=C(C)CCC=C(C)CCC=C(C)CCC=C(C)CCC=C(C)CCC=C(C)CCC=C(C)CCC=C(C)CCC=C(C)CCC=C(C)CCC=C(C)C)OC(CO)C(O)C1O

The same reaction in each source database:
- BiGG: DTDP C10H13N2O11P2 + 2 UDP C9H11N2O12P2 + Periplasmic O antigen group O:59 repeat unit on undecaprenyl diphosphate carrier = DTDP-L-rhamnose + UDP-N-acetyl-D-glucosamine + UDPgalactose + Undecaprenyl diphospho N-acetyl-glucosamine

Names: Lumped glycosyltransferase reactions group O:59: acetyl-glucosaminyltransferase, galactosyltransferase, rhamnosyltransferase

Source identifiers: BiGG GTLOA59
MetaNetX MNXR157953
